Operon: ywiE->ywjB operon
Species: Bacillus subtilis 168
Database: SubtiWiki

Genes in order:
1. ywiE (BSU_37240): minor cardiolipin synthetase
2. ywjA (BSU_37230): ABC transporter (ATP-binding protein)
3. ywjB (BSU_37220): unknown

Repressed by: fur
Sigma factor: sigB
